PatG, Decarboxylase (MITE MITE0000191; uniprot A0A075TXZ1, genpept AIG62133.1)

Organism: Penicillium expansum
Cluster: patulin (MIBiG BGC0000120)
Cofactors: Zn

Reaction 1: decarboxylation. Decarboxylation of 6-methylsalicylic in the patulin biosynthetic pathway
  Cc1cccc(O)c1C(=O)O => Cc1cccc(O)c1 (Conversion of 6-methylsalicylic acid to m-cresol) [intermediate]
  reaction SMARTS: [#6:1]1(:[#6:11]:[#6:10]:[#6:9]:[#6:7](-[#6:8]):[#6:3]:1-[#6](-[#8])=[#8])-[#8:2]>>[#6:1]1(:[#6:11]:[#6:10]:[#6:9]:[#6:7](-[#6:8]):[#6:3]:1)-[#8:2]
  Rhea 23112, EC 4.1.1.52
  evidence: Heterologous expression, In vitro assay; doi:10.1016/j.ijfoodmicro.2013.11.020

References: doi:10.1016/j.ijfoodmicro.2013.11.020